Pathway figure: Identification and Cloning of Differentially Expressed SOUL and ELIP Genes in Saffron Stigmas Using a Subtractive Hybridization Approach
Paper: Identification and Cloning of Differentially Expressed SOUL and ELIP Genes in Saffron Stigmas Using a Subtractive Hybridization Approach. Oussama Ahrazem, et al. PLoS One. 2016;11(12):e0168736. PMC5193429, Fig 1
Candidate Homo sapiens genes, from OCR of the figure and alias matching: NKX2-1, SLC26A4

Caption: (A) Drawing representing the developmental steps of flower development in saffron. At the beginning of September, one or more shoots emerge from the underground corm with the undeveloped flowers and leaves wrapped by the cataphylls, as flower develops the cataphyll grows protecting the flower up to the moment of shot emergence from the soil, which takes place during October-November, when the flower is complete developed. (B) Schematic representation of the apocarotenoid biosynthetic pathway in saffron stigma. Enzymatic reactions are represented by arrows. GGPP, geranyl geranyl diphosphate; PSY, phytoene synthase; PDS, phytoene desaturase; ZDS, Ϛ-carotene desaturase; CRTISO, carotene isomerase; LCYβ, lycopene β-cyclase; βCH, β-carotene hydroxylase; HTCC, 2,6,6-trimethyl-4-hydroxy-1-carboxaldehyde-1-cyclohexene.
